MNXR104974: Trithionate Reductase

Reaction: thiosulfate [side 1] + ubiquinone-8 [side 2] + H(+) [side 1] + sulfite [side 1] = trithionate [side 1] + ubiquinol-8 [side 2]
Mass and charge balanced. Transport between compartments.
Compounds:
- thiosulfate (MNXM1094289; chebi:33542), HO3S2, charge -1, SMILES [H]SS(=O)(=O)[O-]
- ubiquinone-8 (MNXM1368798; chebi:61683), C49H74O4, charge 0, SMILES COC1=C(OC)C(=O)C(C/C=C(\C)CC/C=C(\C)CC/C=C(\C)CC/C=C(\C)CC/C=C(\C)CC/C=C(\C)CC/C=C(\C)CCC=C(C)C)=C(C)C1=O
- H(+) (MNXM1; mnx:PROTON), H, charge 1, SMILES [H+]
- sulfite (MNXM726339; chebi:17359), O3S, charge -2, SMILES O=S([O-])[O-]
- trithionate (MNXM1871; chebi:15987), O6S3, charge -2, SMILES O=S(=O)([O-])SS(=O)(=O)[O-]
- ubiquinol-8 (MNXM191; chebi:61682), C49H76O4, charge 0, SMILES COC1=C(O)C(C)=C(C/C=C(\C)CC/C=C(\C)CC/C=C(\C)CC/C=C(\C)CC/C=C(\C)CC/C=C(\C)CC/C=C(\C)CCC=C(C)C)C(O)=C1OC

The same reaction in each source database:
- BiGG TTONR2pp (Trithionate Reductase): 4 H+ [cytosol] + Ubiquinone-8 [cytosol] + Sulfite [extracellular] + Thiosulfate [extracellular] = Ubiquinol-8 [cytosol] + Trithionate [extracellular]
- ModelSEED rxn30532 (Trithionate Reductase; TTONR2e): Trithionate [inside] + Ubiquinol-8 [outside] = Sulfite [inside] + H2S2O3 [inside] + Ubiquinone-8 [outside]
